calpeptin
Mus musculus, Comparative Toxicogenomics Database, MeSH C071482

Calpeptin results in decreased expression of protein:
- Ccne2 (PMID 22432027)

Calpeptin results in increased expression of protein:
- Cdkn1a (PMID 22432027)

Calpeptin results in decreased expression of protein modified form:
- Cdkn1b (PMID 22432027)

Calpeptin results in decreased phosphorylation of protein:
- Ptpn11 (PMID 25277379)

Calpeptin results in increased activity of protein:
- Rhoa (PMID 25277379)

Interactions in context:
- calpeptin inhibits the reaction [CAPN1 protein results in increased degradation of MFN2 protein] (PMID 25416777)
- calpeptin inhibits the reaction [Cadmium results in increased cleavage of CASP3 protein] (PMID 29111403)
- calpeptin inhibits the reaction [[lactacystin results in increased activity of CASP3 protein] which results in increased cleavage of SPTAN1 protein] (PMID 21683092)
- calpeptin inhibits the reaction [Cadmium results in increased cleavage of CASP8 protein] (PMID 29111403)
- calpeptin affects the reaction [Acetaminophen affects the phosphorylation of DNM1L protein] (PMID 35713544)
- calpeptin inhibits the reaction [Acetaminophen results in increased expression of and results in increased cleavage of DNM1L protein] (PMID 35713544)
- calpeptin inhibits the reaction [Acetaminophen results in increased activity of GPT protein] (PMID 35713544)
- calpeptin inhibits the reaction [Acetaminophen results in decreased expression of and results in increased cleavage of MFN2 protein] (PMID 35713544)
- calpeptin inhibits the reaction [Cadmium results in increased cleavage of PARP1 protein] (PMID 29111403)
- LM11A-31 inhibits the reaction [calpeptin results in decreased phosphorylation of PTPN11 protein] (PMID 25277379)
- LM11A-31 inhibits the reaction [calpeptin results in increased activity of RHOA protein] (PMID 25277379)
- calpeptin inhibits the reaction [lactacystin results in increased cleavage of SPTAN1 protein] (PMID 21683092)

Effects on cell and tissue processes:
- calpeptin inhibits the reaction [Cadmium results in increased apoptotic process], in RAW 264.7 Cells (PMID 29111403)
- calpeptin inhibits the reaction [Cadmium results in decreased cell population proliferation], in RAW 264.7 Cells (PMID 29111403)
- calpeptin inhibits the reaction [Acetaminophen results in increased L-aspartate:2-oxoglutarate aminotransferase activity], in Serum (PMID 35713544)
- calpeptin inhibits the reaction [Acetaminophen results in decreased mitochondrion organization], in Liver, Mitochondria (PMID 35713544)
- calpeptin inhibits the reaction [Acetaminophen results in increased necrotic cell death], in Liver (PMID 35713544)
